Text mining of the figure suggests these Homo sapiens genes: SLC31A1, TMEM37, EBF1, BIN2, CDKN2A, ZNF346, NPR1, EBF2, ETF1, BAK1, ZFP36L2

Caption: Each box shows enzymes involved in each section of the pathway. Genes highlighted in red were up-regulated, and those in green were down-regulated.
Paper: Dynamic transcriptome analysis and volatile profiling of Gossypium hirsutum in response to the cotton bollworm Helicoverpa armigera. Xin-Zheng Huang, et al. Sci Rep. 2015;5:11867. PMC4493570, Figure 6
Pathway figure: Dynamic transcriptome analysis and volatile profiling of Gossypium hirsutum in response to the cotton bollworm Helicoverpa armigera
